Reaction: S-Ribosyl-L-homocysteine <-> Homocysteine + 4,5-Dihydroxy-2,3-pentanedione (SABIO-RK)
MetaNetX Reaction: MNXR146296

Bacillus subtilis: S-ribosylhomocysteine lyase (EC 4.4.1.21), luxS (O34667). Source: Catalytic Mechanism of S-Ribosylhomocysteinase(LuxS): Stereochemical Course and Kinetic Isotope Effect of Proton Transfer Reactions (PMID 15287744).
  - S-Ribosyl-L-homocysteine => 4,5-Dihydroxy-2,3-pentanedione + Homocysteine; rate law Michaelis-Menten; pH 7, 22 °C; kcat 0.029 ± 0.001 s^-1, concentration(unknown compound) 4e-07 M, kcat/Km(S-Ribosyl-L-homocysteine) 1.3e+04 M^-1 s^-1, Km(S-Ribosyl-L-homocysteine) 2.2e-06 ± 5e-07 M, concentration(S-Ribosyl-L-homocysteine) 0 to 3.4e-05 M
  - S-Ribosyl-L-homocysteine => Homocysteine + 4,5-Dihydroxy-2,3-pentanedione; rate law Michaelis-Menten; pH 7, 22 °C; kcat 0.03 ± 0.002 s^-1, concentration(S-Ribosyl-L-homocysteine) 0 to 3.4e-05 M, concentration(unknown compound) 4e-07 M, kcat/Km(S-Ribosyl-L-homocysteine) 1.4e+04 M^-1 s^-1, unknown(S-Ribosyl-L-homocysteine) 1, Km(S-Ribosyl-L-homocysteine) 2.1e-06 ± 2e-07 M
  - S-Ribosyl-L-homocysteine => 4,5-Dihydroxy-2,3-pentanedione + Homocysteine; rate law Michaelis-Menten; pH 7, 22 °C; unknown(S-Ribosyl-L-homocysteine) 1, kcat 0.029 ± 0.002 s^-1, Km(S-Ribosyl-L-homocysteine) 2.3e-06 ± 2e-07 M, kcat/Km(S-Ribosyl-L-homocysteine) 1.3e+04 M^-1 s^-1, concentration(unknown compound) 4e-07 M, concentration(S-Ribosyl-L-homocysteine) 0 to 3.4e-05 M
  - S-Ribosyl-L-homocysteine => Homocysteine + 4,5-Dihydroxy-2,3-pentanedione; rate law Michaelis-Menten; pH 7, 22 °C; concentration(unknown compound) 4e-07 M, kcat/Km(S-Ribosyl-L-homocysteine) 1e+04 M^-1 s^-1, unknown(S-Ribosyl-L-homocysteine) 1.3, kcat 0.023 ± 0.001 s^-1, Km(S-Ribosyl-L-homocysteine) 2.2e-06 ± 1e-07 M, concentration(S-Ribosyl-L-homocysteine) 0 to 3.4e-05 M
  - S-Ribosyl-L-homocysteine => 4,5-Dihydroxy-2,3-pentanedione + Homocysteine; rate law Michaelis-Menten; pH 7, 22 °C; Km(S-Ribosyl-L-homocysteine) 2e-06 ± 5e-07 M, kcat 0.029 ± 0.002 s^-1, kcat/Km(S-Ribosyl-L-homocysteine) 1.4e+04 M^-1 s^-1, unknown(S-Ribosyl-L-homocysteine) 1, concentration(unknown compound) 4e-07 M, concentration(S-Ribosyl-L-homocysteine) 0 to 3.4e-05 M
Bacillus subtilis: S-ribosylhomocysteine lyase (EC 4.4.1.21), luxS (O34667). Source: Design and synthesis of substrate and intermediate analogue inhibitors of S-ribosylhomocysteinase (PMID 16686542).
  - S-Ribosyl-L-homocysteine => 4,5-Dihydroxy-2,3-pentanedione + Homocysteine; inhibited by (2S)-2-Amino-4-[(2R,3S)-2,3-dihydroxy-3-N-hydroxycarbamoylpropylmercapto]butyric acid; rate law Competitive inhibition; recombinant; pH 7, 22 °C; Km(S-Ribosyl-L-homocysteine) 2.3e-06 M, Ki((2S)-2-Amino-4-[(2R,3S)-2,3-dihydroxy-3-N-hydroxycarbamoylpropylmercapto]butyric acid) 7.2e-07 ± 2e-08 M, concentration(unknown compound) 2e-07 to 4e-07 M
  - S-Ribosyl-L-homocysteine => Homocysteine + 4,5-Dihydroxy-2,3-pentanedione; inhibited by (2S)-2-Amino-4-[(2R,3R)-2,3-dihydroxy-3-N-hydroxycarbamoylpropylmercapto]butyric acid; rate law Competitive inhibition; recombinant; pH 7, 22 °C; Km(S-Ribosyl-L-homocysteine) 2.3e-06 M, Ki((2S)-2-Amino-4-[(2R,3R)-2,3-dihydroxy-3-N-hydroxycarbamoylpropylmercapto]butyric acid) 3.7e-07 ± 4e-08 M, concentration(unknown compound) 2e-07 to 4e-07 M
  - S-Ribosyl-L-homocysteine => 4,5-Dihydroxy-2,3-pentanedione + Homocysteine; inhibited by D-Erythronohydroxamic acid; rate law Competitive inhibition; recombinant; pH 7, 22 °C; concentration(unknown compound) 2e-07 to 4e-07 M, Ki(D-Erythronohydroxamic acid) 0.000156 ± 5e-06 M, Km(S-Ribosyl-L-homocysteine) 2.3e-06 M
  - S-Ribosyl-L-homocysteine => 4,5-Dihydroxy-2,3-pentanedione + Homocysteine; inhibited by (2S)-2-Amino-6-(N-mercaptoacetamido)hexanoic acid; rate law Competitive inhibition; recombinant; pH 7, 22 °C; Ki((2S)-2-Amino-6-(N-mercaptoacetamido)hexanoic acid) 0.000132 ± 1.7e-05 M, concentration(unknown compound) 2e-07 to 4e-07 M, Km(S-Ribosyl-L-homocysteine) 2.3e-06 M
  - S-Ribosyl-L-homocysteine => 4,5-Dihydroxy-2,3-pentanedione + Homocysteine; inhibited by (2S)-2-Amino-6-(N-mercaptopropionylamido)hexanoic acid; rate law Competitive inhibition; recombinant; pH 7, 22 °C; Km(S-Ribosyl-L-homocysteine) 2.3e-06 M, concentration(unknown compound) 2e-07 to 4e-07 M, Ki((2S)-2-Amino-6-(N-mercaptopropionylamido)hexanoic acid) 0.000155 ± 2.4e-05 M
  - S-Ribosyl-L-homocysteine => 4,5-Dihydroxy-2,3-pentanedione + Homocysteine; inhibited by (2S)-2-Amino-6-(N-mercaptobutyrylamido)hexanoic acid; rate law Competitive inhibition; recombinant; pH 7, 22 °C; concentration(unknown compound) 2e-07 to 4e-07 M, Km(S-Ribosyl-L-homocysteine) 2.3e-06 M, Ki((2S)-2-Amino-6-(N-mercaptobutyrylamido)hexanoic acid) 0.000473 ± 7e-05 M
  - S-Ribosyl-L-homocysteine => Homocysteine + 4,5-Dihydroxy-2,3-pentanedione; inhibited by (2S)-2-Amino-6-(N-formyl-N-hydroxylamino)hexanoic acid; rate law Competitive inhibition; recombinant; pH 7, 22 °C; concentration(unknown compound) 2e-07 to 4e-07 M, Ki((2S)-2-Amino-6-(N-formyl-N-hydroxylamino)hexanoic acid) 6.8e-05 ± 8e-06 M, Km(S-Ribosyl-L-homocysteine) 2.3e-06 M
  - S-Ribosyl-L-homocysteine => 4,5-Dihydroxy-2,3-pentanedione + Homocysteine; inhibited by Methionine; rate law Competitive inhibition; recombinant; pH 7, 22 °C; Ki(Methionine) 6.1e-05 ± 2e-06 M, Km(S-Ribosyl-L-homocysteine) 2.3e-06 M, concentration(unknown compound) 2e-07 to 4e-07 M
  - S-Ribosyl-L-homocysteine => 4,5-Dihydroxy-2,3-pentanedione + Homocysteine; inhibited by (2S)-2-Amino-4-[(2R,3S)-2,3-dihydroxy-3-N-hydroxycarbamoylpropylmercapto]butyric acid; rate law Competitive inhibition; recombinant; pH 7, 22 °C; Km(S-Ribosyl-L-homocysteine) 1.9e-06 M, concentration(unknown compound) 2e-07 to 4e-07 M, Ki((2S)-2-Amino-4-[(2R,3S)-2,3-dihydroxy-3-N-hydroxycarbamoylpropylmercapto]butyric acid) 7.2e-07 ± 3e-08 M
  - S-Ribosyl-L-homocysteine => 4,5-Dihydroxy-2,3-pentanedione + Homocysteine; inhibited by (2S)-2-Amino-4-[(2R,3R)-2,3-dihydroxy-3-N-hydroxycarbamoylpropylmercapto]butyric acid; rate law Competitive inhibition; recombinant; pH 7, 22 °C; Ki((2S)-2-Amino-4-[(2R,3R)-2,3-dihydroxy-3-N-hydroxycarbamoylpropylmercapto]butyric acid) 4.3e-07 ± 2e-08 M, concentration(unknown compound) 2e-07 to 4e-07 M, Km(S-Ribosyl-L-homocysteine) 1.9e-06 M
  - S-Ribosyl-L-homocysteine => Homocysteine + 4,5-Dihydroxy-2,3-pentanedione; inhibited by D-Erythronohydroxamic acid; rate law Competitive inhibition; recombinant; pH 7, 22 °C; Ki(D-Erythronohydroxamic acid) 0.000147 ± 5e-06 M, Km(S-Ribosyl-L-homocysteine) 1.9e-06 M, concentration(unknown compound) 2e-07 to 4e-07 M
  - S-Ribosyl-L-homocysteine => Homocysteine + 4,5-Dihydroxy-2,3-pentanedione; inhibited by (2S)-2-Amino-4-[(2R,3S)-2,3-dihydroxy-3-N-hydroxycarbamoylpropylmercapto]butyric acid; rate law Competitive inhibition; recombinant; pH 7, 22 °C; Km(S-Ribosyl-L-homocysteine) 5.8e-05 M, Ki((2S)-2-Amino-4-[(2R,3S)-2,3-dihydroxy-3-N-hydroxycarbamoylpropylmercapto]butyric acid) 1.96e-05 ± 1.1e-06 M, concentration(unknown compound) 2e-07 to 4e-07 M
  - S-Ribosyl-L-homocysteine => Homocysteine + 4,5-Dihydroxy-2,3-pentanedione; inhibited by (2S)-2-Amino-4-[(2R,3R)-2,3-dihydroxy-3-N-hydroxycarbamoylpropylmercapto]butyric acid; rate law Competitive inhibition; recombinant; pH 7, 22 °C; Ki((2S)-2-Amino-4-[(2R,3R)-2,3-dihydroxy-3-N-hydroxycarbamoylpropylmercapto]butyric acid) 1.06e-05 ± 4e-07 M, concentration(unknown compound) 2e-07 to 4e-07 M, Km(S-Ribosyl-L-homocysteine) 5.8e-05 M
  - S-Ribosyl-L-homocysteine => 4,5-Dihydroxy-2,3-pentanedione + Homocysteine; inhibited by D-Erythronohydroxamic acid; rate law Competitive inhibition; recombinant; pH 7, 22 °C; concentration(unknown compound) 2e-07 to 4e-07 M, Ki(D-Erythronohydroxamic acid) 0.0024 ± 0.0004 M, Km(S-Ribosyl-L-homocysteine) 5.8e-05 M
  - S-Ribosyl-L-homocysteine => 4,5-Dihydroxy-2,3-pentanedione + Homocysteine; inhibited by S-Ribosylcysteine; rate law Competitive inhibition; recombinant; pH 7, 22 °C; Ki(S-Ribosylcysteine) 7e-05 M, concentration(unknown compound) 2e-07 to 4e-07 M
Bacillus subtilis: S-ribosylhomocysteine lyase (EC 4.4.1.21), luxS (O34667). Source: Probing the catalytic mechanism of S-ribosylhomocysteinase (LuxS) with catalytic intermediates and substrate analogues (PMID 19099445).
  - S-Ribosyl-L-homocysteine => 4,5-Dihydroxy-2,3-pentanedione + Homocysteine; inhibited by S-[3-Fluoro-3,5-dideoxy-D-ribofuranos-5-yl]-L-homocysteine; cofactor Co2+; rate law Inhibition; recombinant; pH 7, 22 °C; concentration(S-[3-Fluoro-3,5-dideoxy-D-ribofuranos-5-yl]-L-homocysteine) 0 to 5e-05 M, concentration(unknown compound) 1e-06 M, Ki(S-[3-Fluoro-3,5-dideoxy-D-ribofuranos-5-yl]-L-homocysteine) 1.06e-05 ± 2.4e-06 M, concentration(S-Ribosyl-L-homocysteine) 6.8e-06 to 2e-05 M
  - S-Ribosyl-L-homocysteine => Homocysteine + 4,5-Dihydroxy-2,3-pentanedione; inhibited by S-[3-Bromo-3,5-dideoxy-D-ribofuranos-5-yl]-L-homocysteine; cofactor Co2+; rate law Inhibition; recombinant; pH 7, 22 °C; concentration(S-Ribosyl-L-homocysteine) 6.8e-06 to 2e-05 M, concentration(S-[3-Bromo-3,5-dideoxy-D-ribofuranos-5-yl]-L-homocysteine) 0 to 5e-05 M, Ki(S-[3-Bromo-3,5-dideoxy-D-ribofuranos-5-yl]-L-homocysteine) 7.9e-06 ± 1.6e-06 M, concentration(unknown compound) 1e-06 M
Escherichia coli: S-ribosylhomocysteine lyase (EC 4.4.1.21), luxS (P45578). Source: Design and synthesis of substrate and intermediate analogue inhibitors of S-ribosylhomocysteinase (PMID 16686542).
  - S-Ribosyl-L-homocysteine => Homocysteine + 4,5-Dihydroxy-2,3-pentanedione; inhibited by (2S)-2-Amino-4-[(2R,3S)-2,3-dihydroxy-3-N-hydroxycarbamoylpropylmercapto]butyric acid; rate law Competitive inhibition; recombinant; pH 7, 22 °C; Ki((2S)-2-Amino-4-[(2R,3S)-2,3-dihydroxy-3-N-hydroxycarbamoylpropylmercapto]butyric acid) 3.2e-06 ± 3e-07 M, Km(S-Ribosyl-L-homocysteine) 1.6e-05 M, concentration(unknown compound) 2e-07 to 4e-07 M
  - S-Ribosyl-L-homocysteine => Homocysteine + 4,5-Dihydroxy-2,3-pentanedione; inhibited by (2S)-2-Amino-4-[(2R,3R)-2,3-dihydroxy-3-N-hydroxycarbamoylpropylmercapto]butyric acid; rate law Competitive inhibition; recombinant; pH 7, 22 °C; concentration(unknown compound) 2e-07 to 4e-07 M, Ki((2S)-2-Amino-4-[(2R,3R)-2,3-dihydroxy-3-N-hydroxycarbamoylpropylmercapto]butyric acid) 1.27e-05 ± 4e-07 M, Km(S-Ribosyl-L-homocysteine) 1.6e-05 M
  - S-Ribosyl-L-homocysteine => 4,5-Dihydroxy-2,3-pentanedione + Homocysteine; inhibited by D-Erythronohydroxamic acid; rate law Competitive inhibition; recombinant; pH 7, 22 °C; Ki(D-Erythronohydroxamic acid) 0.00072 ± 0.00012 M, concentration(unknown compound) 2e-07 to 4e-07 M, Km(S-Ribosyl-L-homocysteine) 1.6e-05 M
Escherichia coli: S-ribosylhomocysteine lyase (EC 4.4.1.21), luxS (P45578). Source: Probing the catalytic mechanism of S-ribosylhomocysteinase (LuxS) with catalytic intermediates and substrate analogues (PMID 19099445).
  - S-Ribosyl-L-homocysteine => Homocysteine + 4,5-Dihydroxy-2,3-pentanedione; cofactor Co2+; rate law Michaelis-Menten; recombinant; pH 7, 22 °C; concentration(unknown compound) 5e-07 M, concentration(S-Ribosyl-L-homocysteine) 0 to 0.00015 M, kcat 0.38 ± 0.01 s^-1, kcat/Km(S-Ribosyl-L-homocysteine) 2.2e+04 M^-1 s^-1, Km(S-Ribosyl-L-homocysteine) 1.7e-05 ± 1e-06 M
  - S-Ribosyl-L-homocysteine => Homocysteine + 4,5-Dihydroxy-2,3-pentanedione; inhibited by S-[3-Bromo-3,5-dideoxy-D-ribofuranos-5-yl]-L-homocysteine; cofactor Co2+; rate law Inhibition; recombinant; pH 7, 22 °C; Ki(S-[3-Bromo-3,5-dideoxy-D-ribofuranos-5-yl]-L-homocysteine) 4.7e-05 ± 4e-06 M, concentration(S-Ribosyl-L-homocysteine) 6.8e-06 to 2e-05 M, concentration(unknown compound) 1e-06 M, concentration(S-[3-Bromo-3,5-dideoxy-D-ribofuranos-5-yl]-L-homocysteine) 0 to 5e-05 M
Vibrio harveyi: S-ribosylhomocysteine lyase (EC 4.4.1.21). Source: Catalytic Mechanism of S-Ribosylhomocysteinase(LuxS): Stereochemical Course and Kinetic Isotope Effect of Proton Transfer Reactions (PMID 15287744).
  - S-Ribosyl-L-homocysteine => 4,5-Dihydroxy-2,3-pentanedione + Homocysteine; rate law Michaelis-Menten; pH 7, 22 °C; concentration(S-Ribosyl-L-homocysteine) 0 to 0.00018 M, concentration(unknown compound) 4e-07 M, kcat 0.39 ± 0.01 s^-1, unknown(S-Ribosyl-L-homocysteine) 1, Km(S-Ribosyl-L-homocysteine) 3.9e-05 ± 2e-06 M, kcat/Km(S-Ribosyl-L-homocysteine) 1e+04 M^-1 s^-1
  - S-Ribosyl-L-homocysteine => 4,5-Dihydroxy-2,3-pentanedione + Homocysteine; rate law Michaelis-Menten; pH 7, 22 °C; kcat/Km(S-Ribosyl-L-homocysteine) 7000 M^-1 s^-1, kcat 0.28 ± 0.03 s^-1, concentration(unknown compound) 4e-07 M, concentration(S-Ribosyl-L-homocysteine) 0 to 0.00018 M, unknown(S-Ribosyl-L-homocysteine) 1.4, Km(S-Ribosyl-L-homocysteine) 3.9e-05 ± 4e-06 M
  - S-Ribosyl-L-homocysteine => Homocysteine + 4,5-Dihydroxy-2,3-pentanedione; rate law Michaelis-Menten; pH 7, 22 °C; Km(S-Ribosyl-L-homocysteine) 3.8e-05 ± 6e-06 M, concentration(S-Ribosyl-L-homocysteine) 0 to 0.00018 M, kcat/Km(S-Ribosyl-L-homocysteine) 9000 M^-1 s^-1, kcat 0.36 ± 0.04 s^-1, unknown(S-Ribosyl-L-homocysteine) 1.1, concentration(unknown compound) 4e-07 M
  - S-Ribosyl-L-homocysteine => 4,5-Dihydroxy-2,3-pentanedione + Homocysteine; rate law Michaelis-Menten; pH 7, 22 °C; Km(S-Ribosyl-L-homocysteine) 4e-05 ± 2e-06 M, kcat 0.42 ± 0.01 s^-1, unknown(S-Ribosyl-L-homocysteine) 1, concentration(S-Ribosyl-L-homocysteine) 0 to 0.00018 M, kcat/Km(S-Ribosyl-L-homocysteine) 1e+04 M^-1 s^-1, concentration(unknown compound) 4e-07 M
  - S-Ribosyl-L-homocysteine => 4,5-Dihydroxy-2,3-pentanedione + Homocysteine; rate law Michaelis-Menten; pH 7, 22 °C; kcat 0.4 ± 0.01 s^-1, Km(S-Ribosyl-L-homocysteine) 3.9e-05 ± 1e-06 M, kcat/Km(S-Ribosyl-L-homocysteine) 1e+04 M^-1 s^-1, concentration(unknown compound) 4e-07 M, concentration(S-Ribosyl-L-homocysteine) 0 to 0.00018 M
Vibrio harveyi: S-ribosylhomocysteine lyase (EC 4.4.1.21). Source: Design and synthesis of substrate and intermediate analogue inhibitors of S-ribosylhomocysteinase (PMID 16686542).
  - S-Ribosyl-L-homocysteine => 4,5-Dihydroxy-2,3-pentanedione + Homocysteine; inhibited by (2S)-2-Amino-4-[(2R,3S)-2,3-dihydroxy-3-N-hydroxycarbamoylpropylmercapto]butyric acid; rate law Competitive inhibition; recombinant; pH 7, 22 °C; Km(S-Ribosyl-L-homocysteine) 3.9e-05 M, Ki((2S)-2-Amino-4-[(2R,3S)-2,3-dihydroxy-3-N-hydroxycarbamoylpropylmercapto]butyric acid) 9.7e-06 ± 4e-07 M, concentration(unknown compound) 2e-07 to 4e-07 M
  - S-Ribosyl-L-homocysteine => 4,5-Dihydroxy-2,3-pentanedione + Homocysteine; inhibited by (2S)-2-Amino-4-[(2R,3R)-2,3-dihydroxy-3-N-hydroxycarbamoylpropylmercapto]butyric acid; rate law Competitive inhibition; recombinant; pH 7, 22 °C; Km(S-Ribosyl-L-homocysteine) 3.9e-05 M, concentration(unknown compound) 2e-07 to 4e-07 M, Ki((2S)-2-Amino-4-[(2R,3R)-2,3-dihydroxy-3-N-hydroxycarbamoylpropylmercapto]butyric acid) 1.28e-05 ± 3e-07 M
  - S-Ribosyl-L-homocysteine => 4,5-Dihydroxy-2,3-pentanedione + Homocysteine; inhibited by D-Erythronohydroxamic acid; rate law Competitive inhibition; recombinant; pH 7, 22 °C; concentration(unknown compound) 2e-07 to 4e-07 M, Ki(D-Erythronohydroxamic acid) 0.00055 ± 2e-05 M, Km(S-Ribosyl-L-homocysteine) 3.9e-05 M
Vibrio harveyi: S-ribosylhomocysteine lyase (EC 4.4.1.21). Source: Probing the catalytic mechanism of S-ribosylhomocysteinase (LuxS) with catalytic intermediates and substrate analogues (PMID 19099445).
  - S-Ribosyl-L-homocysteine => Homocysteine + 4,5-Dihydroxy-2,3-pentanedione; inhibited by S-[3-Bromo-3,5-dideoxy-D-ribofuranos-5-yl]-L-homocysteine; cofactor Co2+; rate law Inhibition; recombinant; pH 7, 22 °C; Ki(S-[3-Bromo-3,5-dideoxy-D-ribofuranos-5-yl]-L-homocysteine) 4.7e-05 ± 4e-06 M, concentration(unknown compound) 1e-06 M, concentration(S-[3-Bromo-3,5-dideoxy-D-ribofuranos-5-yl]-L-homocysteine) 0 to 5e-05 M, concentration(S-Ribosyl-L-homocysteine) 6.8e-06 to 2e-05 M